Text mining of the figure suggests these Homo sapiens genes: CNGA2, ANO2, ANO9, TMC4, TMC7, TMC5, ANO1, ANO6

Caption: Roles of anoctamin and transmembrane channel-like protein channels in ion-channel amplification and regulation within the olfactory epithelium. (A) Structural organization of the olfactory epithelium, showing the mucus layer, sustentacular (supporting) cells, ciliated olfactory sensory neurons (OSNs), and their axonal projections through the cribriform plate to the olfactory bulb. Odorant molecules interact with receptors localized on the cilia of OSNs. (B) The primary olfactory transduction cascade in OSN cilia. Odorant binding activates the G protein–cAMP pathway, leading to the opening of cyclic nucleotide-gated channels and influx of Na+ and Ca2+. Elevated intracellular Ca2+ activates ANO2, while cAMP/PKA signaling may activate the cation channel ANO9. These channels act as auxiliary amplification mechanisms engaged downstream of the canonical signaling cascade. TMC4, TMC5, and TMC7 are expressed in OSNs, although their precise functions in olfactory signaling remain to be fully elucidated. (C) Nonneuronal supporting cells in the apical olfactory epithelium. Activation of purinergic (P2Y) and muscarinic receptors by extracellular ATP and acetylcholine triggers IP3-dependent Ca2+ release from the endoplasmic reticulum, leading to activation of ANO1. These pathways contribute to epithelial ionic regulation, intercellular signaling, and cytoprotective responses. ANO6 functions as a Ca2+-activated phospholipid scramblase and has been implicated in membrane remodeling and enhanced viral entry via membrane fusion. Created with BioRender.com (accessed on 19 March 2026)
Paper: Functional Divergence and Emerging Roles of the ANO–TMC–TMEM63 Channel Families in Olfaction and Gustation. Hyungsup Kim, et al. Int J Mol Sci. 2026 May;27(9). PMC13164078, F1
Pathway figure: Anoctamin and transmembrane channel-like protein channels in ion-channel amplification and regulation within the olfactory epithelium
